Glycine biosynthesis in Alkalilimnicola ehrlichii (strain ATCC BAA-1101 / DSM 17681 / MLHE-1)

Class: Amino-acid biosynthesis

Sub-pathway: glycine from L-serine
Step 1 of 1: Serine hydroxymethyltransferase, gene glyA (Mlg_0373), UniProt Q0ABQ9, EC 2.1.2.1
  (6R)-5,10-methylene-5,6,7,8-tetrahydrofolate + glycine + H2O = (6S)-5,6,7,8-tetrahydrofolate + L-serine [RHEA:15481]
  Cofactors: pyridoxal 5'-phosphate
  Location: Cytoplasm
  Function: Catalyzes the reversible interconversion of serine and glycine with tetrahydrofolate (THF) serving as the one-carbon carrier. This reaction serves as the major source of one-carbon groups required for the biosynthesis of purines, thymidylate, methionine, and other important biomolecules. Also exhibits THF-independent aldolase activity toward beta-hydroxyamino acids, producing glycine and aldehydes, via a retro-aldol mechanism.
  Evidence for the pathway: by sequence model
